Repurposing dextromethorphan and metformin for treating nicotine-induced cancer by directly targeting CHRNA7 to inhibit JAK2/STAT3/SOX2 signaling
Repurposing dextromethorphan and metformin for treating nicotine-induced cancer by directly targeting CHRNA7 to inhibit JAK2/STAT3/SOX2 signaling. Lu Wang, et al. Oncogene. 2021;40(11):1974-1987. PMC7979537, F8

Nicotine enhances CIC properties by activating the CHRNA7/JAK2/STAT3/SOX2 signaling pathway, while dextromethorphan together with metformin counteract nicotine-induced CIC properties by repressing CHRNA7/JAK2/STAT3/SOX2 signaling pathway. Mechanistically, dextromethorphan non-competitively inhibits nicotine-CHRNA7 interaction while metformin downregulates CHRNA7 by enhancing its promoter hypomethylation, and thereby they synergistically inactivating the JAK2/STAT3/SOX2 signaling pathway.

Automatic matches of the figure's words to Homo sapiens gene names (unchecked): CHRNA7, JAK2, STAT3, SOX2
